Prolonged ERK activation events

Organism: Homo sapiens
Source: Reactome R-HSA-169893; GO: MAPK cascade (GO:0000165)

After NGF binding, activated Trk receptors provide multiple docking sites for adaptor proteins and enzymes. Two docking proteins, the Ankyrin-Rich Membrane Spanning protein (ARMS/Kidins220) and Fibroblast growth factor receptor substrate 2 (Frs2), target signaling molecules in response to NGF stimulation and link receptor activation with the MAP kinase (also called the Extracellular signal-Regulated Kinase cascade, ERK) cascade, an essential process for growth factor-induced cell proliferation and differentiation.
A feature of NGF signaling is the sustained activation of the MAPK cascade. This is achieved by the small G protein, Rap1 which binds to and activates B-Raf, an activator of the MAPK cascade. Rap1 is a member of the Ras family of G proteins and like all G proteins, Rap1 is in an inactive state when bound to GDP and is active when bound to GTP. A specific GEF (guanine nucleotide exchange factor) called C3G can activate Rap1 by exchanging GDP for GTP.
Evidence (PubMed): 12765839, 9069267

Parent pathway: Signalling to ERKs
Contains the pathways:
- ARMS-mediated activation
- Frs2-mediated activation

Members (sub-pathways included) (14): BRAF, CRK, CRKL, FRS2, KIDINS220, MAP2K1, MAP2K2, MAPK1, MAPK3, NGF, NTRK1, RAP1A, RAPGEF1, YWHAB